Pathway figure: Long noncoding RNA PAHAL modulates locust behavioural plasticity through the feedback regulation of dopamine biosynthesis
Paper: Long noncoding RNA PAHAL modulates locust behavioural plasticity through the feedback regulation of dopamine biosynthesis. Xia Zhang, et al. PLoS Genet. 2020 Apr;16(4):e1008771. PMC7241820, F8
Text mining of the figure suggests these Homo sapiens genes: PAH, SRSF2, HAL

Caption: The sense nuclear lncRNA PAHAL is transcribed from the exon–intron region of PAH gene locus cued by population crowding. PAHAL then binds with SRSF2 at its 3′ end to form a RNA–protein complex. PAHAL guides the PAHAL–SRSF2 complex to bind with the ESE elements of the nascent PAH RNA and activates the PAH transcription. PAH catalyses phenylalanine into DA. The red genomic region in the PAH loci represents the PAHAL emanative fragment. The half arrowhead indicates the transcriptional direction of PAHAL.
